Signalling pathways leading to apoptotic cell death in lipotoxic hepatocytes
Role of Extracellular Vesicles in the Pathophysiology, Diagnosis and Tracking of Non-Alcoholic Fatty Liver Disease. Lauren A. Newman, et al. J Clin Med. 2020 Jul;9(7):2032. PMC7409057, F2

Signalling pathways leading to apoptotic cell death in lipotoxic hepatocytes. Palmitate and other toxic lipid metabolites trigger ligand-independent activation of TRAIL-R2 (DR5), leading to cell death via caspase 8 and egress of pro-apoptotic factors from the mitochondria. Toxic lipids also contribute to ER stress which may initiate the intrinsic pathway of apoptosis. ER: Endoplasmic reticulum; TRAIL-R2/DR5: TNF-related apoptosis-inducing ligand receptor 2/death receptor 5.

Possible Homo sapiens genes, matched automatically to the figure's text: CASP1, CASP2, CASP8, CASP9, CASP14, CASP12, CASP3, CASP4, CASP5, CASP6, CASP7, CASP10, MAPK8, MAPK9, MAPK10
